Reaction: 1,3,8-trihydroxy-2-methoxyanthraquinone (MNXM32251) = robustaquinone F (MNXM81043)
Not balanced or not checked.
Compounds:
- 1,3,8-trihydroxy-2-methoxyanthraquinone (MNXM32251; metacycM:CPD-9624), C15H10O6, charge 0, SMILES COC1=C(O)C2=C(C=C1O)C(=O)C1=C(C2=O)C(O)=CC=C1
- robustaquinone F (MNXM81043; metacycM:CPD-9620), C15H10O7, charge 0, SMILES COC1=C(O)C2=C(C=C1O)C(=O)C1=C(C2=O)C(O)=CC=C1O

The same reaction in each source database:
- ModelSEED: 1,3,8-trihydroxy-2-methoxyanthraquinone = 1,3,5,8-tetrahydroxy-2-methoxyanthraquinone

Names: RXN-9110.c

Source identifiers: ModelSEED rxn28428
MetaNetX MNXR178292
